Reaction: Glutathionyl-leuc4 (MNXM162246) [side 1] = Glutathionyl-leuc4 (MNXM162246) [side 2]
Mass and charge balanced. Transport between compartments.

The same reaction in each source database:
- BiGG: Glutathionyl-leuc4 [model boundary] = Glutathionyl-leuc4 [extracellular]

Names: Glutathionyl-leuc4 exchange

Source identifiers: BiGG EX_HC02199_e
MetaNetX MNXR142906
